Orotic Acid
Homo sapiens, Comparative Toxicogenomics Database, MeSH D009963

Orotic Acid results in increased phosphorylation of protein:
- RPS6KB1 (PMID 22863860)

Orotic Acid results in decreased phosphorylation of protein:
- RPTOR (PMID 22863860)

Interactions in context:
- Orotic Acid inhibits the reaction [INS protein results in increased phosphorylation of AKT1 protein] (PMID 25601987)
- PIK3CA protein inhibits the reaction [Orotic Acid inhibits the reaction [INS protein results in increased phosphorylation of AKT1 protein]] (PMID 25601987)
- Orotic Acid inhibits the reaction [INS protein results in increased abundance of Nitric Oxide] (PMID 25601987)
- Orotic Acid inhibits the reaction [INS protein results in increased phosphorylation of NOS3 protein] (PMID 25601987)
- [Orotic Acid inhibits the reaction [INS protein results in increased phosphorylation of NOS3 protein]] which results in decreased abundance of Nitric Oxide (PMID 25601987)
- PIK3CA protein inhibits the reaction [Orotic Acid inhibits the reaction [INS protein results in increased phosphorylation of NOS3 protein]] (PMID 25601987)
- PIK3CA protein inhibits the reaction [[Orotic Acid inhibits the reaction [INS protein results in increased phosphorylation of NOS3 protein]] which results in decreased abundance of Nitric Oxide] (PMID 25601987)
- Orotic Acid inhibits the reaction [Metformin results in increased phosphorylation of NOS3 protein] (PMID 25601987)
- [Orotic Acid inhibits the reaction [Metformin results in increased phosphorylation of NOS3 protein]] which results in decreased abundance of Nitric Oxide (PMID 25601987)
- Orotic Acid inhibits the reaction [Metformin results in increased phosphorylation of PRKAA1 protein] (PMID 25601987)
- Orotic Acid inhibits the reaction [STK11 protein results in decreased phosphorylation of RPS6KB1 protein] (PMID 22863860)
- Sirolimus inhibits the reaction [Orotic Acid results in increased phosphorylation of RPS6KB1 protein] (PMID 22863860)
- Orotic Acid inhibits the reaction [STK11 protein results in increased phosphorylation of RPTOR protein] (PMID 22863860)
- Sirolimus inhibits the reaction [Orotic Acid results in decreased phosphorylation of RPTOR protein] (PMID 22863860)
- 4-Aminobenzoic Acid promotes the reaction [SLC22A7 protein results in increased export of Orotic Acid] (PMID 22981274)
- Benzoic Acid promotes the reaction [SLC22A7 protein results in increased export of Orotic Acid] (PMID 22981274)
- cinnamic acid promotes the reaction [SLC22A7 protein results in increased export of Orotic Acid] (PMID 22981274)
- gamma-Aminobutyric Acid promotes the reaction [SLC22A7 protein results in increased export of Orotic Acid] (PMID 22981274)
- Niacin promotes the reaction [SLC22A7 protein results in increased export of Orotic Acid] (PMID 22981274)
- [Orotic Acid co-treated with Benzoic Acid] promotes the reaction [SLC22A7 protein results in increased export of Orotic Acid] (PMID 22981274)
- Orotic Acid promotes the reaction [SLC22A7 protein results in increased export of Orotic Acid] (PMID 22981274)
- phenylpyruvic acid promotes the reaction [SLC22A7 protein results in increased export of Orotic Acid] (PMID 22981274)
- Salicylic Acid promotes the reaction [SLC22A7 protein results in increased export of Orotic Acid] (PMID 22981274)
- SLC22A7 protein results in increased export of Orotic Acid (PMID 22981274)

Effects on cell and tissue processes:
- [Uridine co-treated with Orotic Acid] inhibits the reaction [[Leflunomide affects ATP metabolic process] which results in decreased abundance of Adenosine Triphosphate], in Liver, Cell Line (PMID 33460737)
- [Cantharidin affects regulation of cellular metabolic process] which results in decreased abundance of Orotic Acid, in Hepatocytes, Cell Line (PMID 32726682)
- [ochratoxin A affects regulation of cellular metabolic process] which results in increased abundance of Orotic Acid, in Kidney Tubules, Proximal, Cell Line (PMID 30559759)
- [potassium bromate affects regulation of cellular metabolic process] which results in increased abundance of Orotic Acid, in Kidney Tubules, Proximal, Cell Line (PMID 30559759)
- Orotic Acid affects regulation of mitochondrial membrane potential, in Liver, Cell Line, Mitochondria (PMID 37046073)
- [perfluorooctanoic acid affects response to oxidative stress] which results in decreased abundance of Orotic Acid, in Neurons, Cell Line, Tumor (PMID 34029635)
